# UBE3D
Organism: Homo sapiens
Identifier: Q7Z6J8
Protein name: E3 ubiquitin-protein ligase E3D

Regulation collected from pathway and interaction resources:
AR (Androgen receptor) regulates transcription of UBE3D [HTRIdb; PMID 20610535]

Intercellular roles and location: intracellular